Complex: Cyclin C-CDK3 complex
Organism: Homo sapiens
Complex Portal accession: CPX-330

Cyclin-dependent protein kinase complex. Phosphorylates Rb at Ser-807 and Ser-811, resulting in activation of E2F transcription factors which causes induction of transcription and transition from G0 to G1 of the cell cycle. However, most laboratory mouse strains are naturally deficient in CDK3 suggesting this activity is redundant to that of CDK1 and CDK2. Cyclin-C-CDK3 also phosphorylates the intracellular domain of NOTCH1 leading to its SCF-Fbw7-dependent ubiquitination and proteasome-driven degradation, thus potentially playing a role in self-renewal and differentiation of multiple cell types.

Properties: CDKs have a two-lobed structure. The amino-terminal lobe contains beta-sheets, the carboxy-terminal lobe is rich in alpha-helices, and the active site is sandwiched in-between. In the cyclin-free, monomeric form the CDK catalytic cleft is closed by a region known as the T-loop, preventing enzymatic activity. Cyclin binding leads to a conformational change, enabling activation of catalytic activity.

Gene Ontology: cyclin-dependent protein serine/threonine kinase activity (GO:0004693); cyclin-dependent protein kinase holoenzyme complex (GO:0000307); negative regulation of Notch signaling pathway (GO:0045746); G0 to G1 transition (GO:0045023)

Components:
- CCNC (Cyclin-C, UniProt P24863)
- CDK3 (Cyclin-dependent kinase 3, UniProt Q00526)

EC: 2.7.11.22
Evidence: physical interaction evidence used in manual assertion (ECO:0000353); intact:EBI-11509926
References: PMID 25180339